A biosynthetic gene cluster
Organism: Desmonostoc muscorum LEGE 12446 (NCBI taxon 1828758)
Biosynthetic class: NRPS, Type I; PKS
Locus: JADEXS020000001.1, positions 7046147-7109291
Annotation: completeness unknown, quality questionable.

Genes, in cluster order
- dsmA (IQ276_029060, MCF2150408.1): DevB-like, part of ABC transporter. predicted role: transport
- dsmB (IQ276_029065, MCF2150409.1): DevA-like, part of ABC transporter. predicted role: transport
- dsmC (IQ276_029075, MCF2150410.1): DevC-like, part of ABC transporter
- dsmD (IQ276_029080, MCF2150411.1): GNAT family N-acetyltransferase
- dsmE (IQ276_029085, MCF2150412.1): hypothetical protein
- dsmF (IQ276_029090, MCF2150413.1): hypothetical protein
- dsmG (IQ276_029095, MCF2150414.1): Fatty acid activation (putative Fatty acyl-AMP ligase) / PKS. predicted role: biosynthetic; domain order PKS_KR - PKS_KS(Trans-AT-KS) - PKS_AT - PKS_DH - PKS_KR - ACP
- dsmH (IQ276_029100, MCF2150415.1): Polyketide synthase. predicted role: biosynthetic; domain order PKS_KS(Hybrid-KS) - PKS_AT - cMT - PKS_KR - PKS_PP
- DsmI (IQ276_029105, MCF2150416.1): Non-ribosomal peptide synthetase. predicted role: biosynthetic; domain order Condensation_LCL - AMP-binding - PCP - Epimerization - TIGR01720 - Condensation_DCL - AMP-binding - PCP - Condensation_LCL - AMP-binding - PCP - Condensation_LCL - AMP-binding - PCP - Condensation_LCL - AMP-binding - PCP - Epimerization - TIGR01720 - NRPS-COM_Cterm
- DsmJ (IQ276_029115, MCF2151708.1): Non-ribosomal peptide synthetase. predicted role: biosynthetic; domain order NRPS-COM_Nterm - Condensation_DCL - AMP-binding - PCP - Condensation_LCL - AMP-binding - PCP - Epimerization - TIGR01720 - Condensation_DCL - AMP-binding - PCP - Condensation_LCL - AMP-binding - PCP - Epimerization - TIGR01720 - Condensation_DCL - AMP-binding - PCP - Thioesterase
- DsmK (IQ276_029120, MCF2150417.1): ABC-type transport system. predicted role: transport

References: doi:10.26434/chemrxiv-2022-q0692, PMID 35793792, doi:10.1021/acs.jnatprod.2c00162

This cluster makes desmamide A, desmamide B, desmamide C (MIBiG BGC0002625).

Compounds
- desmamide A: C66H105N11O21, 1387.7486 Da; class Glycopeptidolipid; SMILES NC(=O)CC[C@H]1NC(=O)C(C)C(CC(O)CCCCC)OC(=O)[C@@H]2CCCN2C(=O)[C@H](CC(C)C)NC(=O)[C@@H](NC(=O)[C@H](CC(C)C)NC(=O)[C@H](CO)NC(=O)[C@@H](NC(=O)[C@@H](NC(=O)[C@@H]2CCCN2C(=O)CNC1=O)C(C)C)Cc1ccc(cc1)O[C@H]1OC[C@@H](O)[C@H](O)[C@H]1O)[C@@H](C)O; bioactivity: antibacterial at 48.0 micromolar; structure evidence: NMR [PMID 35793792]; MS/MS [PMID 35793792]; Chemical derivatisation [PMID 35793792]; database ids pubchem:168010362, cyanometdb:CyanoMetDB_2243
- desmamide B: C68H107N11O22, 1429.7592 Da; class Glycopeptidolipid; SMILES CC(C)C[C@@H]1NC(=O)[C@@H](NC(=O)[C@H](CC(C)C)NC(=O)[C@H](CO)NC(=O)[C@@H](NC(=O)[C@@H](NC(=O)[C@@H]2CCCN2C(=O)CNC(=O)[C@@H](CCC(=O)N)NC(=O)C(C)C(CC(O)CCCCC)OC(=O)[C@@H]2CCCN2C1=O)C(C)C)Cc1ccc(cc1)O[C@H]1OC[C@@H](OC(C)=O)[C@H](O)[C@H]1O)[C@@H](C)O; bioactivity: antibacterial at 34.0 micromolar; structure evidence: NMR [PMID 35793792]; MS/MS [PMID 35793792]; Chemical derivatisation [PMID 35793792]; database ids cyanometdb:CyanoMetDB_2244, pubchem:168010288
- desmamide C: C61H97N11O17, 1255.7064 Da; class Lipopeptide; SMILES CC(C)C[C@@H]1NC(=O)[C@@H](NC(=O)[C@H](CC(C)C)NC(=O)[C@H](CO)NC(=O)[C@H](Cc2ccc(O)cc2)NC(=O)[C@@H](NC(=O)[C@@H]2CCCN2C(=O)CNC(=O)[C@H](NC(=O)C(C)C(CC(O)CCCCC)OC(=O)[C@@H]2CCCN2C1=O)CCC(N)=O)C(C)C)[C@@H](C)O; structure evidence: NMR [PMID 35793792]; MS/MS [PMID 35793792]; Chemical derivatisation [PMID 35793792]; database ids cyanometdb:CyanoMetDB_2245, pubchem:168010266